transcriptional repressor of cell division inhibition gene dicB
KEGG ortholog K22302
Symbol: dicC

Functional classification:
KEGG Orthology (KO) > Brite Hierarchies > Protein families: genetic information processing > Transcription factors
Transcription factors > Prokaryotic type > Other transcription factors > Others

Genes in model organisms:
Escherichia coli K-12 MG1655: dicC

References:
Bejar S et al. Control of cell division in Escherichia coli. DNA sequence of dicA and of a second gene complementing mutation dicA1, dicC. Nucleic Acids Res 14:6821-33 (1986) PMID:3532030
Bejar S et al. Cell division inhibition gene dicB is regulated by a locus similar to lambdoid bacteriophage immunity loci. Mol Gen Genet 212:11-9 (1988) PMID:2836697
